Organism: Halobacterium salinarum (strain ATCC 29341 / DSM 671 / R1)

Sub-pathway: protein N(6)-(lipoyl)lysine from octanoyl-[acyl-carrier-protein]
Step 2 of 2: Lipoyl synthase, gene lipA (OE_4111F), UniProt B0R7C4, EC 2.8.1.8
  [[Fe-S] cluster scaffold protein carrying a second [4Fe-4S](2+) cluster] + N(6)-octanoyl-L-lysyl-[protein] + 2 oxidized [2Fe-2S]-[ferredoxin] + 2 S-adenosyl-L-methionine + 4 H(+) = [[Fe-S] cluster scaffold protein] + N(6)-[(R)-dihydrolipoyl]-L-lysyl-[protein] + 4 Fe(3+) + 2 hydrogen sulfide + 2 5'-deoxyadenosine + 2 L-methionine + 2 reduced [2Fe-2S]-[ferredoxin] [RHEA:16585]
  Cofactors: [4Fe-4S] cluster
  Location: Cytoplasm
  Evidence for the pathway: by sequence model

Pathway: protein lipoylation via endogenous pathway (protein modification) in Halobacterium salinarum (strain ATCC 29341 / DSM 671 / R1).
